Organism: Homo sapiens
Type: enzyme
EC: 6.1.1.10
Location: Mitochondrion matrix (Probable)
General function: Involved in nucleotide binding
Domains: tRNA-synt_1g (PF09334)

Reactions:
reaction R03659 (experimental data)
Adenosine triphosphate + Selenomethionine + tRNA(Met) = Adenosine monophosphate + Pyrophosphate + Selenomethionyl-tRNA(Met) (experimental data; R04773)

Associated metabolites:
Adenosine monophosphate; Pyrophosphate; Adenosine triphosphate; Phosphate; Selenomethionine; L-Methionine (PMID 17139284, 17016423, 15274629)

Pathways:
Aminoacyl-tRNA biosynthesis (map00970); Selenocompound metabolism (map00450)

Gene Ontology:
Biological process: methionyl-tRNA aminoacylation
Cellular component: mitochondrial matrix
Component: cytoplasm; intracellular part; cell part
Function: aminoacyl-trna ligase activity; ligase activity, forming aminoacyl-trna and related compounds; ligase activity, forming carbon-oxygen bonds; ligase activity; methionine-trna ligase activity; adenyl ribonucleotide binding; binding; nucleotide binding; catalytic activity; purine nucleoside binding; atp binding; adenyl nucleotide binding; nucleoside binding
Molecular function: methionine-tRNA ligase activity; ATP binding
Process: biosynthetic process; cellular macromolecule metabolic process; macromolecule metabolic process; methionyl-trna aminoacylation; metabolic process; translation; cellular macromolecule biosynthetic process; macromolecule biosynthetic process; trna aminoacylation for protein translation; trna aminoacylation; trna metabolic process; ncrna metabolic process; rna metabolic process

References:
PMID 14702039, PMID 15815621, PMID 15489334, PMID 15274629

Protein: Methionine--tRNA ligase, mitochondrial (gene MARS2, UniProt Q96GW9, HMDBP09251, locus 2q33.1); also called Methionine--tRNA ligase 2, Mitochondrial methionine--tRNA ligase, MtMetRS, Methionyl-tRNA synthetase 2, Mitochondrial methionyl-tRNA synthetase